MIBiG BGC0000008: aflatoxin B1, aflatoxin B2

Organism: Aspergillus flavus (NCBI taxon 5059)
Biosynthetic class: PKS
Locus: AY510453.1
Annotation: completeness unknown, quality questionable.

Compounds
- aflatoxin B1: class Cyclic polyketide, Polycyclic polyketide; SMILES COc1cc2c(c3oc(=O)c4c(c13)CCC4=O)[C@@H]1C=CO[C@@H]1O2; structure evidence: Experimental values match with authentic standard [doi:10.1371/journal.pone.0199169, doi:10.1094/phyto-79-808]; database ids pubchem:186907, chemspider:13758, chembl:CHEMBL1697694
- aflatoxin B2: class Cyclic polyketide, Polycyclic polyketide; SMILES COc1cc2c(c3c1c4c(c(=O)o3)C(=O)CC4)[C@@H]5CCO[C@@H]5O2; structure evidence: Experimental values match with authentic standard [doi:10.1371/journal.pone.0199169]; database ids npatlas:NPA010640, chemspider:2006507, pubchem:2724360

Genes, in cluster order
- AAS90021.1: AflT. predicted role: transport
- AAS90022.1: PksA. predicted role: biosynthetic; domain order SAT - PKS_KS(Iterative-KS) - PKS_AT - PT - PP-binding - Thioesterase
- AAS90023.1: Nor-1. predicted role: biosynthetic, additional; domain order PKS_KR
- AAS90024.1: HexA. predicted role: biosynthetic, additional; domain order PKS_KS(Iterative-KS) - ACPS
- AAS90025.1: HexB. predicted role: biosynthetic, additional; domain order PKS_AT
- AAS90026.1: AflR
- AAS90027.1: AflJ. predicted role: biosynthetic, additional
- AAS90028.1: AdhA. predicted role: biosynthetic, additional
- AAS90029.1: EstA. predicted role: biosynthetic, additional
- AAS90040.1: NorA. predicted role: biosynthetic, additional
- AAS90030.1: Ver-1. predicted role: biosynthetic, additional; domain order PKS_KR
- AAS90031.1: VerA. predicted role: biosynthetic, additional; domains p450
- AAS90032.1: AvnA. predicted role: biosynthetic, additional; domains p450
- AAS90033.1: VerB. predicted role: biosynthetic, additional; domains p450
- AAS90043.1: AvfA
- AAS90034.1: OmtB. predicted role: biosynthetic, additional
- AAS90041.1: OmtA. predicted role: biosynthetic, additional
- AAS90035.1: OrdA. predicted role: biosynthetic, additional; domains p450
- AAS90042.1: VBS. predicted role: biosynthetic, additional; domains DAO
- AAS90036.1: CypX. predicted role: biosynthetic, additional; domains p450
- AAS90037.1: MoxY. predicted role: other
- AAS90038.1: OrdB
- AAS90039.1: HypA

References: PMID 15528514, doi:10.1371/journal.pone.0199169, doi:10.1094/phyto-79-808